# (2S)-2,3-dihydroxypropane-1-sulfonate sulfite-lyase
KEGG reaction R12764

Equation
(2S)-2,3-Dihydroxypropane-1-sulfonate <=> Hydroxyacetone + Sulfite

Compounds
- Sulfite (C00094, H2SO3)
- Hydroxyacetone (C05235, C3H6O2)
- (2S)-2,3-Dihydroxypropane-1-sulfonate (C22383, C3H8O5S)

Pathways
- Sulfoquinovose metabolism (map00566)

Enzymes
- (2S)-3-sulfopropanediol sulfolyase (EC 4.4.1.41)

Orthologs
- (2S)-3-sulfopropanediol sulfolyase (hpsG, K25264)
- (2S)-3-sulfopropanediol sulfolyase activating enzyme (hpsH, K25265)

Cross-references
- RHEA: 68607
